Reaction: S-adenosyl-L-homocysteine (MNXM1102167) + H(+) (MNXM1) + 1D-1-O-methyl-myo-inositol (MNXM4260) = (S)-S-adenosyl-L-methionine (MNXM1363766) + inositol (MNXM727692)
Mass and charge balanced.
Compounds:
- S-adenosyl-L-homocysteine (MNXM1102167; chebi:57856), C14H20N6O5S, charge 0, SMILES NC1=NC=NC2=C1N=CN2[C@@H]1O[C@H](CSCC[C@H]([NH3+])C(=O)[O-])[C@@H](O)[C@H]1O
- H(+) (MNXM1; mnx:PROTON), H, charge 1, SMILES [H+]
- 1D-1-O-methyl-myo-inositol (MNXM4260; chebi:18427), C7H14O6, charge 0, SMILES CO[C@@H]1[C@H](O)[C@H](O)[C@@H](O)[C@H](O)[C@H]1O
- (S)-S-adenosyl-L-methionine (MNXM1363766; chebi:142094), C15H23N6O5S, charge 1, SMILES C[S@@+](CC[C@H]([NH3+])C(=O)[O-])C[C@H]1O[C@@H](N2C=NC3=C2N=CN=C3N)[C@H](O)[C@@H]1O
- inositol (MNXM727692; chebi:24848), C6H12O6, charge 0, SMILES OC1C(O)C(O)C(O)C(O)C1O

The same reaction in each source database:
- SABIO-RK: S-Adenosyl-L-methionine + myo-Inositol = S-Adenosyl-L-homocysteine + 1-O-Methyl-myo-inositol

Names: inositol 1-methyltransferase
EC numbers: 2.1.1.40 (inositol 1-methyltransferase)
Source identifiers: SABIO-RK 1425
MetaNetX MNXR147179
